Organism: Homo sapiens
Source: UniProt family, subfamily

Members (14):
- ATP10A, ATP10B, ATP10D, ATP11A, ATP11B, ATP11C, ATP8A1, ATP8A2, ATP8B1, ATP8B2, ATP8B3, ATP8B4, ATP9A, ATP9B

Category: Type IV